Organism: Chlorobium phaeobacteroides (strain BS1)

Sub-pathway: biotin from 7,8-diaminononanoate
Step 2 of 2: Biotin synthase, gene bioB (Cphamn1_2458), UniProt B3EPW2, EC 2.8.1.6
  (4R,5S)-dethiobiotin + (sulfur carrier)-SH + 2 reduced [2Fe-2S]-[ferredoxin] + 2 S-adenosyl-L-methionine = (sulfur carrier)-H + biotin + 2 5'-deoxyadenosine + 2 L-methionine + 2 oxidized [2Fe-2S]-[ferredoxin] [RHEA:22060]
  Cofactors: [4Fe-4S] cluster, [2Fe-2S] cluster
  Function: Catalyzes the conversion of dethiobiotin (DTB) to biotin by the insertion of a sulfur atom into dethiobiotin via a radical-based mechanism.
  Evidence for the pathway: by sequence model

Pathway: biotin biosynthesis (cofactor biosynthesis) in Chlorobium phaeobacteroides (strain BS1).
